tryptophan metabolism (BRENDA pathway; reactions matched in BKMS-react)

1. (R)-(indol-3-yl)lactate + NAD+ = (indol-3-yl)pyruvate + NADH + H+
   enzyme: aromatic 2-oxoacid reductase (EC 1.1.1.110)
   note: natural substrates
   ids: MetaCyc INDOLELACTATE-DEHYDROGENASE-RXN; BRENDA BR29176
2. (indol-3-yl)ethanol + NAD+ = (indol-3-yl)acetaldehyde + NADH + H+
   enzyme:  (EC 1.1.1); alcohol dehydrogenase (EC 1.1.1.1) [Homo sapiens ADH1A, ADH1B, ADH1C, ADH6, ADH7, ADH5; Mus musculus Adh1, Adh7, Adh5; Saccharomyces cerevisiae S288C ADH1, ADH2, ADH3, ADH4, ADH5, SFA1; Escherichia coli K-12 yiaY, adhE, adhP, eutG, frmA; Arabidopsis thaliana ADH1, At1g22430, At1g22440, At1g32780, At1g64710, At4g22110, At5g24760, At5g42250, ADH2]; indole-3-acetaldehyde reductase (NADH) (EC 1.1.1.190); aldose reductase (EC 1.1.1.21) [Homo sapiens AKR1B1; Mus musculus Akr1b7, Akr1b8, Akr1b1; Saccharomyces cerevisiae S288C GRE3]
   note: natural substrates
   ids: KEGG R02679; MetaCyc 1.1.1.190-RXN,RXN-5603_WOP; SABIO-RK 2574; BRENDA BR29244
3. (indol-3-yl)ethanol + NADP+ = (indol-3-yl)acetaldehyde + NADPH + H+
   enzyme:  (EC 1.1.1); indole-3-acetaldehyde reductase (NADPH) (EC 1.1.1.191); alcohol dehydrogenase (NADP+) (EC 1.1.1.2) [Homo sapiens AKR1A1, AKR7A3; Mus musculus Akr1a1; Saccharomyces cerevisiae S288C ADH6, ADH7, YPR1; Escherichia coli K-12 ahr, dkgA, dkgB, gpr, yahK, yeaE, yqhD]; aldose reductase (EC 1.1.1.21) [Homo sapiens AKR1B1; Mus musculus Akr1b7, Akr1b8, Akr1b1; Saccharomyces cerevisiae S288C GRE3]
   note: natural substrates
   ids: KEGG R02680; MetaCyc 1.1.1.191-RXN,RXN-5603; SABIO-RK 2575; BRENDA BR29245
4. 2-amino-3-(3-oxoprop-1-en-1-yl)but-2-enedioate = 2-aminomuconate semialdehyde + CO2
   enzyme: aminocarboxymuconate-semialdehyde decarboxylase (EC 4.1.1.45) [Homo sapiens ACMSD; Mus musculus Acmsd]
   note: natural substrates
   ids: KEGG R04323; MetaCyc AMINO-CARBOXYMUCONATE-SEMIALDEHYDE-RXN; BRENDA BR304
5. 3-(indol-3-yl)pyruvate = 2-(indol-3-yl)acetaldehyde + CO2
   enzyme: pyruvate decarboxylase (EC 4.1.1.1) [Arabidopsis thaliana PDC1, PDC2, PDC3, PDC4]; phenylpyruvate decarboxylase (EC 4.1.1.43) [Saccharomyces cerevisiae S288C ARO10, PDC1, PDC5, PDC6]; branched-chain-2-oxoacid decarboxylase (EC 4.1.1.72) [Saccharomyces cerevisiae S288C ARO10, PDC1, PDC5, PDC6, THI3]; indolepyruvate decarboxylase (EC 4.1.1.74) [Saccharomyces cerevisiae S288C ARO10, PDC1, PDC5, PDC6]
   note: natural substrates
   ids: KEGG R01974; MetaCyc 4.1.1.74-RXN; SABIO-RK 2017; BRENDA BR335
6. chorismate + L-glutamine = anthranilate + pyruvate + L-glutamate
   enzyme: anthranilate synthase (EC 4.1.3.27) [Saccharomyces cerevisiae S288C TRP2, TRP3; Escherichia coli K-12 trpE, trpGD; Arabidopsis thaliana ASB1, ASB2, ASA1, ASA2; Bacillus subtilis subsp. subtilis str. 168 pabA, trpE]
   note: natural substrates
   ids: KEGG R00986; MetaCyc ANTHRANSYN-RXN; SABIO-RK 1280; BRENDA BR3373
7. 2-aminomuconate 6-semialdehyde + NAD+ + H2O = 2-aminomuconate + NADH + H+
   enzyme: aminomuconate-semialdehyde dehydrogenase (EC 1.2.1.32) [Homo sapiens ALDH8A1; Mus musculus Aldh8a1]
   note: natural substrates
   ids: KEGG R03889; MetaCyc 1.2.1.32-RXN; BRENDA BR36778
8. (3R)-3-hydroxybutanoyl-CoA = crotonoyl-CoA + H2O
   enzyme: enoyl-CoA hydratase 2 (EC 4.2.1.119) [Homo sapiens HSD17B4; Mus musculus Hsd17b4; Saccharomyces cerevisiae S288C FOX2; Arabidopsis thaliana ECH2]; crotonobetainyl-CoA hydratase (EC 4.2.1.149) [Escherichia coli K-12 caiD]; short-chain-enoyl-CoA hydratase (EC 4.2.1.150); enoyl-CoA hydratase (EC 4.2.1.17) [Homo sapiens HADHA, ECHS1, EHHADH; Mus musculus Hadha, Echs1, Ehhadh; Escherichia coli K-12 fadB, fadJ, paaF; Arabidopsis thaliana AIM1, ECHIA, At4g16800, MFP2; Bacillus subtilis subsp. subtilis str. 168 fadB]; 3-hydroxybutyryl-CoA dehydratase (EC 4.2.1.55); 3-hydroxyacyl-[acyl-carrier-protein] dehydratase (EC 4.2.1.59) [Homo sapiens FASN, HTD2; Mus musculus Fasn; Saccharomyces cerevisiae S288C FAS1; Escherichia coli K-12 fabA, fabZ; Arabidopsis thaliana MTHD; Bacillus subtilis subsp. subtilis str. 168 fabZ]
   note: natural substrates
   ids: KEGG R03027,R05595; MetaCyc 3-HYDROXBUTYRYL-COA-DEHYDRATASE-RXN; SABIO-RK 2877,5195; BRENDA BR433,BS18665
9. 2 acetyl-CoA = CoA + acetoacetyl-CoA
   enzyme: acetyl-CoA C-myristoyltransferase (EC 2.3.1.155) [Homo sapiens SCP2, ACAA1; Mus musculus Scp2, Acaa1a, Acaa1b]; acetyl-CoA C-acyltransferase (EC 2.3.1.16) [Homo sapiens HADHB, SCP2, ACAA1, ACAA2; Mus musculus Hadhb, Scp2, Acaa1a, Acaa1b, Acaa2; Saccharomyces cerevisiae S288C POT1; Escherichia coli K-12 fadA, fadI; Arabidopsis thaliana KAT1, PED1, KAT5; Bacillus subtilis subsp. subtilis str. 168 fadA]; [acyl-carrier-protein] S-acetyltransferase (EC 2.3.1.38) [Homo sapiens FASN; Mus musculus Fasn; Saccharomyces cerevisiae S288C FAS1]; acetyl-CoA C-acetyltransferase (EC 2.3.1.9) [Homo sapiens ACAT2, ACAA1, ACAT1, ACAA2; Mus musculus Acat2, Acaa1a, Acaa1b, Acat1, Acaa2; Saccharomyces cerevisiae S288C ERG10; Escherichia coli K-12 atoB, yqeF; Arabidopsis thaliana ACCT1, ACCT2; Bacillus subtilis subsp. subtilis str. 168 mmgA]; hydroxymethylglutaryl-CoA reductase (NADPH) (EC 1.1.1.34) [Homo sapiens HMGCR; Mus musculus Hmgcr; Saccharomyces cerevisiae S288C HMG1, HMG2; Arabidopsis thaliana HMG1, HMG2]
   note: natural substrates
   ids: KEGG R00238; MetaCyc ACETYL-COA-ACETYLTRANSFER-RXN; SABIO-RK 531; BRENDA BR44092
10. L-kynurenine + 2-oxoglutarate = 4-(2-aminophenyl)-2,4-dioxobutanoate + L-glutamate
   enzyme: kynurenine-oxoglutarate transaminase (EC 2.6.1.7) [Homo sapiens AADAT, GOT2, KYAT1, KYAT3; Mus musculus Aadat, Got2, Kyat1, Kyat3; Saccharomyces cerevisiae S288C ARO9, BNA3]; cysteine-conjugate transaminase (EC 2.6.1.75)
   note: the first step of two-step reaction (see R12688, R01956+R03445); natural substrates
   ids: KEGG R01956; MetaCyc 2.6.1.7-RXN; SABIO-RK 2003; BRENDA BR47389
11. L-tryptophan + 2-oxoglutarate = (indol-3-yl)pyruvate + L-glutamate
   enzyme: aspartate transaminase (EC 2.6.1.1) [Homo sapiens GOT1L1, GOT1, GOT2; Mus musculus Got1l1, Got1, Got2; Saccharomyces cerevisiae S288C AAT2, AAT1; Escherichia coli K-12 aspC; Arabidopsis thaliana ASP1, ASP2, ASP3, ASP4, ASP5, PAT; Bacillus subtilis subsp. subtilis str. 168 aspB, yhdR]; diiodotyrosine transaminase (EC 2.6.1.24); thyroid-hormone transaminase (EC 2.6.1.26); tryptophan transaminase (EC 2.6.1.27) [Arabidopsis thaliana ISS1, TAA1, TAR1, TAR2]; tryptophan-phenylpyruvate transaminase (EC 2.6.1.28); 2-aminoadipate transaminase (EC 2.6.1.39) [Homo sapiens AADAT; Mus musculus Aadat; Saccharomyces cerevisiae S288C ARO8]; branched-chain-amino-acid transaminase (EC 2.6.1.42) [Homo sapiens BCAT1, BCAT2; Mus musculus Bcat1, Bcat2; Saccharomyces cerevisiae S288C BAT1, BAT2; Escherichia coli K-12 ilvE; Arabidopsis thaliana BCAT1, BCAT2, BCAT3, BCAT5, BCAT6; Bacillus subtilis subsp. subtilis str. 168 ilvE, ilvK]; tyrosine transaminase (EC 2.6.1.5) [Homo sapiens TAT; Mus musculus Tat; Arabidopsis thaliana ISS1, TAT]; aromatic-amino-acid transaminase (EC 2.6.1.57) [Saccharomyces cerevisiae S288C ARO8, ARO9; Escherichia coli K-12 tyrB]; kynurenine-oxoglutarate transaminase (EC 2.6.1.7) [Homo sapiens AADAT, GOT2, KYAT1, KYAT3; Mus musculus Aadat, Got2, Kyat1, Kyat3; Saccharomyces cerevisiae S288C ARO9, BNA3]; histidinol-phosphate transaminase (EC 2.6.1.9) [Saccharomyces cerevisiae S288C HIS5; Escherichia coli K-12 hisC; Arabidopsis thaliana HISN6A, HISN6B; Bacillus subtilis subsp. subtilis str. 168 hisC]
   note: natural substrates
   ids: KEGG R00684; MetaCyc TRYPTOPHAN-AMINOTRANSFERASE-RXN; SABIO-RK 1064; BRENDA BR47678
12. N-(5-phospho-D-ribosyl)-anthranilate + diphosphate = anthranilate + 5-phospho-alpha-D-ribose 1-diphosphate
   enzyme: anthranilate phosphoribosyltransferase (EC 2.4.2.18) [Saccharomyces cerevisiae S288C TRP4; Escherichia coli K-12 trpGD; Arabidopsis thaliana PAT1; Bacillus subtilis subsp. subtilis str. 168 trpD]
   note: natural substrates
   ids: KEGG R01073; MetaCyc PRTRANS-RXN; SABIO-RK 1341; BRENDA BR47560
13. L-tryptophan + phenylpyruvate = (indol-3-yl)pyruvate + L-phenylalanine
   enzyme: tryptophan-phenylpyruvate transaminase (EC 2.6.1.28); aromatic-amino-acid transaminase (EC 2.6.1.57) [Saccharomyces cerevisiae S288C ARO8, ARO9; Escherichia coli K-12 tyrB]; glutamine-phenylpyruvate transaminase (EC 2.6.1.64) [Homo sapiens KYAT1; Mus musculus Kyat1]; aspartate-phenylpyruvate transaminase (EC 2.6.1.70); L-tryptophan-pyruvate aminotransferase (EC 2.6.1.99) [Arabidopsis thaliana TAA1, TAR1, TAR2]
   note: natural substrates
   ids: KEGG R01376; MetaCyc 2.6.1.28-RXN; BRENDA BR47679
14. (indol-3-yl)pyruvate + CoA + 2 oxidized ferredoxin = S-2-(indol-3-yl)acetyl-CoA + CO2 + 2 reduced ferredoxin + 2 H+
   enzyme: 3-methyl-2-oxobutanoate dehydrogenase (ferredoxin) (EC 1.2.7.7); indolepyruvate ferredoxin oxidoreductase (EC 1.2.7.8)
   note: natural substrates, generic, protein
   ids: KEGG R07161; MetaCyc 1.2.7.8-RXN; BRENDA BR48035
15. (2E)-4-carboxybut-2-enoyl-CoA + Na+[side 1] = (2E)-but-2-enoyl-CoA + CO2 + Na+[side 2]
   enzyme: glutaconyl-CoA decarboxylase (EC 7.2.4.5)
   note: natural substrates
   ids: MetaCyc RXN-19739; BRENDA BR48314
16. N-(5-phospho-beta-D-ribosyl)anthranilate = 1-(2-carboxyphenylamino)-1-deoxy-D-ribulose 5-phosphate
   enzyme: phosphoribosylanthranilate isomerase (EC 5.3.1.24) [Saccharomyces cerevisiae S288C TRP1; Escherichia coli K-12 trpC; Arabidopsis thaliana PAI1, PAI2, PAI3; Bacillus subtilis subsp. subtilis str. 168 trpF]
   note: natural substrates
   ids: KEGG R03509; MetaCyc PRAISOM-RXN; SABIO-RK 15372; BRENDA BR48377
17. (1S,2R)-1-C-(indol-3-yl)glycerol 3-phosphate = indole + D-glyceraldehyde 3-phosphate
   enzyme: indole-3-glycerol-phosphate lyase (EC 4.1.2.8) [Arabidopsis thaliana TRPA1, TSA1]; tryptophan synthase (EC 4.2.1.20) [Saccharomyces cerevisiae S288C TRP5; Escherichia coli K-12 trpA, trpB; Arabidopsis thaliana TSB2, TRPA1, TSA1, TSB1; Bacillus subtilis subsp. subtilis str. 168 trpA, trpB]
   note: a part of multi-step reaction (ec 4.2.1.20, see R02722, R02340+R00674); natural substrates
   ids: KEGG R02340; MetaCyc RXN0-2381; SABIO-RK 9527; BRENDA BR48765,BS368282,BS383209
18. L-serine + indole = L-tryptophan + H2O
   enzyme: tryptophanase (EC 4.1.99.1) [Escherichia coli K-12 tnaA]; tryptophan synthase (indole-salvaging) (EC 4.2.1.122); tryptophan synthase (EC 4.2.1.20) [Saccharomyces cerevisiae S288C TRP5; Escherichia coli K-12 trpA, trpB; Arabidopsis thaliana TSB2, TRPA1, TSA1, TSB1; Bacillus subtilis subsp. subtilis str. 168 trpA, trpB]
   note: multi-step reaction   intermediate (2-aminoacrylate Schiff base with PLP); natural substrates, multi-step reaction
   ids: KEGG R00674; MetaCyc RXN0-2382; SABIO-RK 1054; BRENDA BR49621
19. 2 ATP + S-adenosyl-L-methionine + anthranilate + L-phenylalanine = cyclopeptine + 2 AMP + 2 diphosphate + S-adenosyl-L-homocysteine
   enzyme: cyclopeptine synthase (EC 6.3.2.40)
   note: natural substrates
   ids: MetaCyc RXN-13989; BRENDA BR50555
20. 2-heptyl-4(1H)-quinolone + NADH + H+ + O2 = 2-heptyl-3-hydroxy-4(1H)-quinolone + NAD+ + H2O
   enzyme: 2-heptyl-3-hydroxy-4(1H)-quinolone synthase (EC 1.14.13.182)
   note: natural substrates
   ids: MetaCyc RXN-11849; BRENDA BR50587
21. (2-aminobenzoyl)acetyl-CoA + H2O = (2-aminobenzoyl)acetate + CoA
   enzyme: 2-aminobenzoylacetyl-CoA thioesterase (EC 3.1.2.32)
   note: natural substrates
   ids: MetaCyc RXN-17703; BRENDA BR51771
22. 3-(indol-3-yl)acryloyl-CoA + (R)-3-(indol-3-yl)lactate = 3-(indol-3-yl)acrylate + (R)-3-(indol-3-yl)lactoyl-CoA
   enzyme: 3-(aryl)acryloyl-CoA:(R)-3-(aryl)lactate CoA-transferase (EC 2.8.3.17)
   note: natural substrates
   ids: MetaCyc RXN-19895; BRENDA BR52902
23. indole-3-acetaldehyde + NAD+ + H2O = indole-3-acetate + NADH + H+
   enzyme: xanthine dehydrogenase (EC 1.17.1.4) [Homo sapiens XDH; Mus musculus Xdh; Escherichia coli K-12 xdhA, xdhB; Arabidopsis thaliana XDH1, XDH2; Bacillus subtilis subsp. subtilis str. 168 pucA, pucC, pucD, pucE]; aldehyde dehydrogenase (NAD+) (EC 1.2.1.3) [Homo sapiens ALDH1A1, ALDH1B1, ALDH3A2, ALDH3B2, ALDH7A1, ALDH9A1, ALDH2; Mus musculus Aldh1a1, Aldh1a7, Aldh1b1, Aldh3a2, Aldh3b2, Aldh3b3, Aldh7a1, Aldh9a1, Aldh2; Saccharomyces cerevisiae S288C ALD2, ALD3, HFD1; Arabidopsis thaliana ALDH22A1, ALDH2B4, ALDH2B7, ALDH2C4, ALDH3F1, ALDH3H1, ALDH3I1, ALDH7B4; Bacillus subtilis subsp. subtilis str. 168 ywdH, aldX, dhaS, aldY]; phenylacetaldehyde dehydrogenase (EC 1.2.1.39) [Escherichia coli K-12 feaB]; aldehyde dehydrogenase [NAD(P)+] (EC 1.2.1.5) [Homo sapiens ALDH3A1, ALDH3B1; Mus musculus Aldh3a1, Aldh3b1; Saccharomyces cerevisiae S288C ALD4]; L-glutamate gamma-semialdehyde dehydrogenase (EC 1.2.1.88) [Homo sapiens ALDH4A1; Mus musculus Aldh4a1; Saccharomyces cerevisiae S288C PUT2; Escherichia coli K-12 putA; Arabidopsis thaliana ALDH12A1; Bacillus subtilis subsp. subtilis str. 168 putC, rocA]
   note: natural substrates
   ids: KEGG R02678; MetaCyc RXN-10715,RXN-5581_WOP; SABIO-RK 2573; BRENDA BS231578
24. glutaryl-CoA + electron-transfer flavoprotein = crotonyl-CoA + CO2 + reduced electron-transfer flavoprotein
   enzyme: glutaryl-CoA dehydrogenase (ETF) (EC 1.3.8.6) [Homo sapiens GCDH; Mus musculus Gcdh]
   note: natural substrates, protein
   ids: KEGG R02488; BRENDA BR36856
25. glutaryl-CoA + electron-transfer flavoprotein = (E)-glutaconyl-CoA + reduced electron-transfer flavoprotein
   enzyme: glutaryl-CoA dehydrogenase (ETF) (EC 1.3.8.6) [Homo sapiens GCDH; Mus musculus Gcdh]
   note: natural substrates, protein
   ids: BRENDA BR50093
26. 3-(1H-indol-3-yl)propanoate + electron-transfer flavoprotein = 3-(indol-3-yl)acrylate + reduced electron-transfer flavoprotein
   enzyme: 3-(aryl)acrylate reductase (EC 1.3.8.15)
   note: natural substrates, protein
   ids: BRENDA BR52972
27. 4-Oxalocrotonate = 2-Oxopent-4-enoate + CO2
   enzyme: 2-oxo-3-hexenedioate decarboxylase (EC 4.1.1.77)
   note: natural substrates
   ids: KEGG R02602; BRENDA BS1617
28. octanoyl-CoA + L-cysteinyl-[PqsC protein] = S-octanoyl-L-cysteinyl-[PqsC protein] + CoA
   enzyme: 2-heptyl-4(1H)-quinolone synthase (EC 2.3.1.230)
   note: natural substrates
   ids: BRENDA BR50797
29. 3-hydroxybutyryl-CoA + NAD+ = acetoacetyl-CoA + NADH
   enzyme: 3-hydroxybutyryl-CoA dehydrogenase (EC 1.1.1.157) [Bacillus subtilis subsp. subtilis str. 168 mmgB]; 3-hydroxy-2-methylbutyryl-CoA dehydrogenase (EC 1.1.1.178) [Homo sapiens HSD17B10; Mus musculus Hsd17b10]; long-chain-3-hydroxyacyl-CoA dehydrogenase (EC 1.1.1.211) [Homo sapiens HADHA; Mus musculus Hadha]; 3-oxoacyl-[acyl-carrier-protein] reductase (NADH) (EC 1.1.1.212); 3-hydroxyacyl-CoA dehydrogenase (EC 1.1.1.35) [Homo sapiens EHHADH, HSD17B10, HADH; Mus musculus Ehhadh, Hsd17b10, Hadh; Escherichia coli K-12 fadB, fadJ; Arabidopsis thaliana AIM1, MFP2; Bacillus subtilis subsp. subtilis str. 168 fadN]; acetoacetyl-CoA reductase (EC 1.1.1.36)
   note: natural substrates
   ids: BRENDA BS187430
30. S-anthraniloyl-L-cysteinyl-[PqsD protein] + malonyl-CoA = 2-aminobenzoylacetyl-CoA + CO2 + L-cysteinyl-[PqsD protein]
   enzyme: anthraniloyl-CoA anthraniloyltransferase (EC 2.3.1.262)
   note: natural substrates
   ids: BRENDA BR51964
31. ATP + L-tryptophan + tRNATrp = AMP + diphosphate + L-tryptophyl-tRNATrp
   enzyme: tryptophan-tRNA ligase (EC 6.1.1.2) [Homo sapiens WARS1, WARS2; Mus musculus Wars1, Wars2; Saccharomyces cerevisiae S288C WRS1, MSW1; Escherichia coli K-12 trpS; Arabidopsis thaliana At3g04600, OVA4; Bacillus subtilis subsp. subtilis str. 168 trpS]
   note: natural substrates, nucleotide
   ids: BRENDA BR50
32. (indol-3-yl)acetaldehyde + H2O + O2 = (indol-3-yl)acetate + H2O2
   enzyme: aldehyde oxidase (EC 1.2.3.1) [Homo sapiens AOX1; Mus musculus Aox1, Aox2, Aox3, Aox4; Arabidopsis thaliana AAO4, GLOX1]; indole-3-acetaldehyde oxidase (EC 1.2.3.7) [Arabidopsis thaliana AAO1, AAO2, AAO3, AAO4]
   note: natural substrates
   ids: KEGG R02681; MetaCyc INDOLE-3-ACETALDEHYDE-OXIDASE-RXN; SABIO-RK 2576; BRENDA BR36791
33. ATP + anthranilate + CoA = AMP + diphosphate + anthraniloyl-CoA
   enzyme: medium-chain acyl-CoA ligase (EC 6.2.1.2) [Homo sapiens ACSM2A, ACSM2B, ACSF2, ACSL3, ACSL6, ACSM1, ACSM3, ACSM4, ACSM5, ACSM6; Mus musculus Acsf2, Acsl3, Acsl6, Acsm1, Acsm2, Acsm3, Acsm4, Acsm5; Arabidopsis thaliana AAE11, AAE7]; benzoate-CoA ligase (EC 6.2.1.25) [Homo sapiens ACSM2A, ACSM2B, ACSM1; Mus musculus Acsm1, Acsm2; Arabidopsis thaliana AAE20]; anthranilate-CoA ligase (EC 6.2.1.32)
   note: natural substrates
   ids: KEGG R00982; MetaCyc AMINOBENZCOALIG-RXN; BRENDA BR48384
34. anthranilate + FADH2 + O2 = 3-hydroxyanthranilate + FAD + H2O
   enzyme: anthranilate 3-monooxygenase (FAD) (EC 1.14.14.8)
   note: natural substrates
   ids: MetaCyc RXN-10724; BRENDA BR49368
35. L-tryptophan + pyruvate = indole-3-pyruvate + L-alanine
   enzyme: tryptophan-phenylpyruvate transaminase (EC 2.6.1.28); branched-chain-amino-acid transaminase (EC 2.6.1.42) [Homo sapiens BCAT1, BCAT2; Mus musculus Bcat1, Bcat2; Saccharomyces cerevisiae S288C BAT1, BAT2; Escherichia coli K-12 ilvE; Arabidopsis thaliana BCAT1, BCAT2, BCAT3, BCAT5, BCAT6; Bacillus subtilis subsp. subtilis str. 168 ilvE, ilvK]; alanine-glyoxylate transaminase (EC 2.6.1.44) [Homo sapiens AGXT, AGXT2; Mus musculus Agxt, Agxt2; Saccharomyces cerevisiae S288C AGX1; Arabidopsis thaliana AGT2, AGT3, At3g08860, GGAT1, GGAT2, AGT1]; tyrosine transaminase (EC 2.6.1.5) [Homo sapiens TAT; Mus musculus Tat; Arabidopsis thaliana ISS1, TAT]; serine-pyruvate transaminase (EC 2.6.1.51) [Homo sapiens AGXT; Mus musculus Agxt; Arabidopsis thaliana AGT1]; aromatic-amino-acid transaminase (EC 2.6.1.57) [Saccharomyces cerevisiae S288C ARO8, ARO9; Escherichia coli K-12 tyrB]; glutamine-phenylpyruvate transaminase (EC 2.6.1.64) [Homo sapiens KYAT1; Mus musculus Kyat1]; L-tryptophan-pyruvate aminotransferase (EC 2.6.1.99) [Arabidopsis thaliana TAA1, TAR1, TAR2]
   note: natural substrates
   ids: MetaCyc RXN-10139; BRENDA BR50308
36. 2-aminomuconate + H2O = (3E)-2-oxohex-3-enedioate + NH3
   enzyme: 2-aminomuconate deaminase (EC 3.5.99.5)
   note: natural substrates
   ids: MetaCyc 3.5.99.5-RXN; BRENDA BR19267
37. 2-aminomuconate + H2O = (2Z,4E)-2-hydroxyhexa-2,4-dienedioate + NH3
   enzyme: 2-aminomuconate deaminase (2-hydroxymuconate-forming) (EC 3.5.99.11); 2-aminomuconate deaminase (EC 3.5.99.5)
   note: natural substrates
   ids: KEGG R03887; MetaCyc RXN-8845; BRENDA BR51717,BS116425
38. 4-(2-aminophenyl)-2,4-dioxobutanoate = kynurenate + H2O + H+
   enzyme:  (EC SPONTANEOUS); spontaneous reaction (EC 0.0.0.0); kynurenine-glyoxylate transaminase (EC 2.6.1.63) [Homo sapiens AADAT, KYAT3; Mus musculus Aadat, Kyat3]; kynurenine-oxoglutarate transaminase (EC 2.6.1.7) [Homo sapiens AADAT, GOT2, KYAT1, KYAT3; Mus musculus Aadat, Got2, Kyat1, Kyat3; Saccharomyces cerevisiae S288C ARO9, BNA3]
   note: spontaneous   the second step of two-step reaction (see R12688, R01956+R03445 / R12692, R01957+R03445); From the comments for EC 2.6.1.7:  The product 4-(2-aminophenyl)-2,4-dioxobutanoate is converted into kynurenate by a spontaneous reaction.; natural substrates
   ids: KEGG R03445; MetaCyc RXN-10720; BRENDA BR52896
39. 1-(2-carboxyphenylamino)-1-deoxy-D-ribulose 5-phosphate = 1-C-(indol-3-yl)glycerol 3-phosphate + CO2 + H2O
   enzyme: indole-3-glycerol-phosphate synthase (EC 4.1.1.48) [Saccharomyces cerevisiae S288C TRP3; Escherichia coli K-12 trpC; Arabidopsis thaliana IGPS; Bacillus subtilis subsp. subtilis str. 168 trpC]
   note: natural substrates
   ids: KEGG R03508; MetaCyc IGPSYN-RXN; SABIO-RK 3296; BRENDA BR307
40. L-tryptophan + O2 = N-formyl-L-kynurenine
   enzyme: tryptophan 2,3-dioxygenase (EC 1.13.11.11) [Homo sapiens TDO2; Mus musculus Tdo2]; peptide-tryptophan 2,3-dioxygenase (EC 1.13.11.26); indoleamine 2,3-dioxygenase (EC 1.13.11.52) [Homo sapiens IDO1; Mus musculus Ido1; Saccharomyces cerevisiae S288C BNA2]
   note: natural substrates
   ids: KEGG R00678; MetaCyc RXN-8665; SABIO-RK 1058,1060; BRENDA BR37070,BS380639
41. L-tryptophan = tryptamine + CO2
   enzyme: L-tryptophan decarboxylase (EC 4.1.1.105); aromatic-L-amino-acid decarboxylase (EC 4.1.1.28) [Homo sapiens DDC; Mus musculus Ddc]; phenylalanine decarboxylase (EC 4.1.1.53)
   note: natural substrates
   ids: KEGG R00685; MetaCyc AROMATIC-L-AMINO-ACID-DECARBOXYLASE-RXN; SABIO-RK 1065; BRENDA BR52265
42. L-tryptophan + H2O = indole + pyruvate + NH3
   enzyme: tryptophanase (EC 4.1.99.1) [Escherichia coli K-12 tnaA]
   note: multi-step reaction   intermediate (2-aminoacrylate Schiff base with PLP); natural substrates, multi-step reaction
   ids: KEGG R00673; MetaCyc TRYPTOPHAN-RXN; SABIO-RK 1053; BRENDA BR6438
43. L-tryptophan + O2 = (indol-3-yl)glycolaldehyde + CO2 + NH3
   enzyme: tryptophan 2'-dioxygenase (EC 1.13.99.3)
   note: natural substrates
   ids: KEGG R00681; BRENDA BR40460
44. S-octanoyl-L-cysteinyl-[PqsC protein] + (2-aminobenzoyl)acetate = 1-(2-aminophenyl)decane-1,3-dione + CO2 + L-cysteinyl-[PqsC protein]
   enzyme: 2-heptyl-4(1H)-quinolone synthase (EC 2.3.1.230)
   note: natural substrates
   ids: BRENDA BR51958
45. (R)-3-(indol-3-yl)lactoyl-CoA = 3-(indol-3-yl)acryloyl-CoA + H2O
   enzyme: phenyllactyl-CoA dehydratase (EC 4.2.1.175)
   note: natural substrates
   ids: MetaCyc RXN-19896; BRENDA BR52949
46. 2-aminobenzoylacetyl-CoA = 4-hydroxy-2(1H)-quinolone + CoA
   enzyme: no enzyme assigned; spontaneous reaction (EC 0.0.0.0)
   note: natural substrates
   ids: MetaCyc RXN-17704; BRENDA BR53010
47. anthraniloyl-CoA + L-cysteinyl-[PqsD protein] = S-anthraniloyl-L-cysteinyl-[PqsD protein] + CoA
   enzyme: anthraniloyl-CoA anthraniloyltransferase (EC 2.3.1.262)
   note: natural substrates
   ids: BRENDA BR51963
48. 3-hydroxyanthranilate + O2 = 2-amino-3-carboxymuconate semialdehyde
   enzyme: 3-hydroxyanthranilate 3,4-dioxygenase (EC 1.13.11.6) [Homo sapiens HAAO; Mus musculus Haao; Saccharomyces cerevisiae S288C BNA1]
   note: natural substrates
   ids: KEGG R02665; MetaCyc 1.13.11.6-RXN; SABIO-RK 2561; BRENDA BR40468
49. N-formyl-L-kynurenine + H2O = formate + L-kynurenine
   enzyme: arylformamidase (EC 3.5.1.9) [Homo sapiens AFMID; Mus musculus Afmid; Saccharomyces cerevisiae S288C BNA7]
   note: natural substrates
   ids: KEGG R01959; MetaCyc ARYLFORMAMIDASE-RXN; SABIO-RK 2006; BRENDA BR22715
50. tryptamine + H2O + O2 = 1H-indol-3-yl-acetaldehyde + NH3 + H2O2
   enzyme: putrescine oxidase (EC 1.4.3.10); primary-amine oxidase (EC 1.4.3.21) [Homo sapiens AOC2, AOC3, MAOA, MAOB; Mus musculus Aoc2, Aoc3, Maoa, Maob; Escherichia coli K-12 tynA; Arabidopsis thaliana At1g31672, AO1, CuAOalpha2, CuAOalpha3, CuAOgamma1, CuAOgamma2, CuAOzeta]; diamine oxidase (EC 1.4.3.22) [Homo sapiens AOC1; Mus musculus Aoc1]; monoamine oxidase (EC 1.4.3.4) [Homo sapiens MAOA, MAOB; Mus musculus Maoa, Maob]; pyridoxal 5'-phosphate synthase (EC 1.4.3.5) [Homo sapiens PNPO; Mus musculus Pnpo; Saccharomyces cerevisiae S288C PDX3; Escherichia coli K-12 pdxH; Arabidopsis thaliana PPOX1, PPOX2]; non-specific polyamine oxidase (EC 1.5.3.17) [Saccharomyces cerevisiae S288C FMS1; Arabidopsis thaliana PAO1, PAO3]
   note: natural substrates
   ids: KEGG R02173; MetaCyc RXN-1401; SABIO-RK 2147; BRENDA BS260300
51. 1-(2-aminophenyl)decane-1,3-dione = 2-heptyl-4-quinolone + H2O
   enzyme: no enzyme assigned; 2-heptyl-4(1H)-quinolone synthase (EC 2.3.1.230)
   note: natural substrates, multi-step reaction
   ids: MetaCyc RXN-17705; BRENDA BR51959
52. L-kynurenine + H2O = anthranilate + L-alanine
   enzyme: kynureninase (EC 3.7.1.3) [Homo sapiens KYNU; Mus musculus Kynu; Saccharomyces cerevisiae S288C BNA5]
   note: natural substrates
   ids: KEGG R00987; MetaCyc KYNURENINASE-RXN; SABIO-RK 1281; BRENDA BR29549
53. L-kynurenine + NADPH + H+ + O2 = 3-hydroxy-L-kynurenine + NADP+ + H2O
   enzyme: kynurenine 3-monooxygenase (EC 1.14.13.9) [Homo sapiens KMO; Mus musculus Kmo; Saccharomyces cerevisiae S288C BNA4]
   note: natural substrates
   ids: KEGG R01960; MetaCyc KYNURENINE-3-MONOOXYGENASE-RXN; SABIO-RK 2007; BRENDA BR33724,BS386517
54. 3-hydroxy-L-kynurenine + H2O = 3-hydroxyanthranilate + L-alanine
   enzyme: kynureninase (EC 3.7.1.3) [Homo sapiens KYNU; Mus musculus Kynu; Saccharomyces cerevisiae S288C BNA5]
   note: natural substrates
   ids: KEGG R02668; MetaCyc 3-HYDROXY-KYNURENINASE-RXN; SABIO-RK 12038,2564; BRENDA BS190196
Gene names in square brackets are Swiss-Prot proteins with that EC number.